Regulon: KojR regulon
Species: Anaerocellum thermophilum DSM 6725
Database: RegPrecise 3
Biological process: Kojibiose utilization
Effector: Kojibiose
Regulator family: LacI
Regulator locus tag: Athe_0402
Regulog: KojR - Thermoanaerobacterales
Regulator type: Transcription factor
Regulation mode: repressor
Size: 6 genes in 2 operons
Method: comparative genomics reconstruction; positions are relative to the first gene's start codon

Regulated operons:
- kojE-kojF-kojG-kojR. Sites: TTACGAAAACATTTCGAAAA at -181 (score 5.1); CATCGAAAACATTTCCGAAA at -48 (score 5.6). Genes: kojE (Athe_0399): Kojibiose ABC transporter, substrate-binding protein; kojF (Athe_0400): Kojibiose ABC transporter, permease protein 1; kojG (Athe_0401): Kojibiose ABC transporter, permease protein 2; kojR (Athe_0402): Kojibiose utilization transcriptional regulator KojR, LacI family.
- pgmB-kojP. Site: TATTGAAAACAATTCGAAAA at -70 (score 4.8). Genes: pgmB (Athe_0397): Beta-phosphoglucomutase (EC 5.4.2.6); kojP (Athe_0398): Kojibiose phosphorylase (EC 2.4.1.230).
